Relations of Homo sapiens 2-Deoxy-D-ribose 1-phosphate in INOH, through Pathway Commons
The pairs below are inferred automatically from reactions and complexes. Any citations are for those, not for the pair itself. Where INOH names a whole class, such as kinases, every member is listed, tested or not.

2-Deoxy-D-ribose 1-phosphate is produced from Orthophosphate.